Peroxiredoxin-4 (gene PRDX4, UniProt Q13162, HMDBP10108, locus Xp22.11); also called AOE37-2, Antioxidant enzyme AOE372, Peroxiredoxin IV, Prx-IV, Thioredoxin peroxidase AO372, Thioredoxin-dependent peroxide reductase A0372

Organism: Homo sapiens
Type: enzyme
EC: 1.11.1.24
Location: Cytoplasm; Secreted
General function: Involved in antioxidant activity
Specific function: Probably involved in redox regulation of the cell. Regulates the activation of NF-kappa-B in the cytosol by a modulation of I-kappa-B-alpha phosphorylation.
Domains: 1-cysPrx_C (PF10417), AhpC-TSA (PF00578)

Reactions
R'-SH+ROOH = R'-S-S-R'+Water + ROH (experimental data)

Associated metabolites
Water

Gene Ontology
Biological process: I-kappaB phosphorylation
Cellular component: extracellular space; mitochondrion
Function: peroxiredoxin activity; oxidoreductase activity, acting on paired donors, with incorporation or reduction of molecular oxygen; antioxidant activity; catalytic activity; oxidoreductase activity
Molecular function: thioredoxin peroxidase activity
Process: cellular homeostasis; cellular process; cell redox homeostasis

References
PMID 15489334, PMID 19892738, PMID 12059788, PMID 9388242